One subsystem of iJB785, a genome-scale metabolic model of Synechococcus elongatus PCC 7942: 15 reactions and 12 genes.

reaction | equation | compartment | EC | gene rule | PMID
1-deoxy-D-xylulose 5-phosphate synthase | Glyceraldehyde 3-phosphate + H+ + Pyruvate -> CO2 + 1-deoxy-D-xylulose 5-phosphate | cytosol | 2.2.1.7 | SYNPCC7942_RS02195 | -
1-deoxy-D-xylulose reductoisomerase | 1-deoxy-D-xylulose 5-phosphate + H+ + Nicotinamide adenine dinucleotide phosphate - reduced -> 2-C-methyl-D-erythritol 4-phosphate + Nicotinamide adenine dinucleotide phosphate | cytosol | 1.1.1.267 | SYNPCC7942_RS07735 | -
2-C-methyl-D-erythritol 4-phosphate cytidylyltransferase | 2-C-methyl-D-erythritol 4-phosphate + CTP + H+ -> 4-(cytidine 5'-diphospho)-2-C-methyl-D-erythritol + Diphosphate | cytosol | 2.7.7.60 | SYNPCC7942_RS03490 | -
4-(cytidine 5'-diphospho)-2-C-methyl-D-erythritol kinase | 4-(cytidine 5'-diphospho)-2-C-methyl-D-erythritol + ATP -> 2-phospho-4-(cytidine 5'-diphospho)-2-C-methyl-D-erythritol + ADP + H+ | cytosol | 2.7.1.148 | SYNPCC7942_RS01580 | -
2-C-methyl-D-erythritol 2,4-cyclodiphosphate synthase | 2-phospho-4-(cytidine 5'-diphospho)-2-C-methyl-D-erythritol -> 2-C-methyl-D-erythritol 2,4-cyclodiphosphate + CMP | cytosol | 4.6.1.12 | SYNPCC7942_RS06000 | -
2-C-methyl-D-erythritol 2,4 cyclodiphosphate dehydratase (ferredoxin utilizing) | 2-C-methyl-D-erythritol 2,4-cyclodiphosphate + 2 Reduced ferredoxin + H+ -> 2 Oxidized ferredoxin + 1-hydroxy-2-methyl-2-(E)-butenyl 4-diphosphate + H2O | cytosol | - | SYNPCC7942_RS03655 | -
1-hydroxy-2-methyl-2-(E)-butenyl 4-diphosphate reductase (ipdp) | 1-hydroxy-2-methyl-2-(E)-butenyl 4-diphosphate + H+ + Nicotinamide adenine dinucleotide phosphate - reduced -> H2O + Isopentenyl diphosphate + Nicotinamide adenine dinucleotide phosphate | cytosol | 1.17.1.2 | SYNPCC7942_RS00360 | -
Undecaprenyl diphosphate synthase | Farnesyl diphosphate + 8 Isopentenyl diphosphate -> 8 Diphosphate + Undecaprenyl diphosphate | cytosol | 2.5.1.31 | SYNPCC7942_RS01345 | -
Dimethylallyltranstransferase | Dimethylallyl diphosphate + Isopentenyl diphosphate -> Geranyl diphosphate + Diphosphate | cytosol | 2.5.1.1 | SYNPCC7942_RS04025 | -
Geranyltranstransferase | Geranyl diphosphate + Isopentenyl diphosphate -> Farnesyl diphosphate + Diphosphate | cytosol | 2.5.1.10 | SYNPCC7942_RS04025 | -
Farnesyltranstransferase | Farnesyl diphosphate + Isopentenyl diphosphate -> Geranylgeranyl diphosphate + Diphosphate | cytosol | 2.5.1.29 | SYNPCC7942_RS04025 | -
Geranylgeranyl diphosphate reductase | Geranylgeranyl diphosphate + 3 H+ + 3 Nicotinamide adenine dinucleotide phosphate - reduced -> 3 Nicotinamide adenine dinucleotide phosphate + Phytyl diphosphate | cytosol | 1.3.1.83 | SYNPCC7942_RS01965 | -
Nonaprenyl-diphosphate synthase (gyeranyl-diphosphate specific) | Geranyl diphosphate + 7 Isopentenyl diphosphate -> All-trans-Nonaprenyl diphosphate + 7 Diphosphate | cytosol | - | SYNPCC7942_RS12000 | -
Isopentenyl-diphosphate D-isomerase | Isopentenyl diphosphate <-> Dimethylallyl diphosphate | cytosol | 5.3.3.2 | SYNPCC7942_RS09810 | -
1-hydroxy-2-methyl-2-(E)-butenyl 4-diphosphate reductase (dmpp) | 1-hydroxy-2-methyl-2-(E)-butenyl 4-diphosphate + H+ + Nicotinamide adenine dinucleotide phosphate - reduced -> Dimethylallyl diphosphate + H2O + Nicotinamide adenine dinucleotide phosphate | cytosol | 1.17.1.2 | SYNPCC7942_RS00360 | -

Subsystem: Terpenoid Biosynthesis